PLG (plasminogen)
Signalling relations curated in SPIKE. Organism: Homo sapiens.

Upstream: A2M inhibits (-) PLG. Extracted automatically from Kegg XML filespath:hsa04610
Upstream: SERPINA1 inhibits (-) PLG. Extracted automatically from Kegg XML filespath:hsa04610
Upstream: F12 activates (+) PLG. Extracted automatically from Kegg XML filespath:hsa04610
Upstream: KLKB1 activates (+) PLG. Extracted automatically from Kegg XML filespath:hsa04610
Upstream: SERPINF2 inhibits (-) PLG. Extracted automatically from Kegg XML filespath:hsa04610
Upstream: PLAU activates (+) PLG. Extracted automatically from Kegg XML filespath:hsa04610
Upstream: PLAT activates (+) PLG. Extracted automatically from Kegg XML filespath:hsa04610
Downstream: PLG regulates (effect not stated) C3 by indirect. Extracted automatically from Kegg XML filespath:hsa04610
Interacts with: ENO1 (IP) [PMID 16713569]; SERPINE1 (IP) [PMID 16713569]; PRNP (IP) [PMID 16713569]